dihydrouracil
Mus musculus, Comparative Toxicogenomics Database, MeSH C007419

Effects on cell and tissue processes:
- [1,3-butadiene affects uracil metabolic process] which results in decreased abundance of dihydrouracil, in Lung (PMID 34648870)
